Signed pathway graph from BioCarta. Organism: Homo sapiens.

- GTP activates or gives rise to (+) HRAS; GDP
- HRAS activates or gives rise to (+) HRAS; GDP; RAC1
- RAC1 activates or gives rise to (+) MAP3K1
- MAP3K1 activates or gives rise to (+) MAP2K1; NCOR2; MAP2K4
- MAP2K4 activates or gives rise to (+) MAPK14
- MAPK14 activates or gives rise to (+) NCOR2
- MAP2K1 activates or gives rise to (+) NCOR2
- NCOR2 activates or gives rise to (+) NCOR2
- EGF/EGF-R is a complex of EGFR, EGF
- EGF/EGF-R activates or gives rise to (+) SHC/GRB2/SOS-1
- SHC/GRB2/SOS-1 activates or gives rise to (+) GDP

Genes (10): EGF, EGFR, GRB2, HRAS, MAP2K1, MAP2K4, MAP3K1, MAPK14, NCOR2, RAC1

Pathway: map kinase inactivation of smrt corepressor